Organism: Homo sapiens
Source: UniProt keyword, keyword

Members (93):
1. AGER, BLM, CDC45, CDC6, CDT1, CHAF1A, CHAF1B, CHTF18, CHTF8, CINP, DBF4, DDX11, DHX9, DNA2, DSCC1, DTD1, DTL, FAM111A, FEN1, GINS1, GINS2, GINS3, GINS4, GMNC, GRWD1, KAT7, KIN, LIG1, LIG3, LRWD1, MCM10, MCM2, MCM3, MCM4, MCM5, MCM6, MCM7, MCM8, MCMBP, NASP, NFIA, NFIB, NFIC, NFIX, ORC1, ORC2, ORC3, ORC4, ORC5, ORC6
2. PCNA, POLA1, POLA2, POLB, POLD1, POLD2, POLD3, POLD4, POLE, POLE2, POLG, POLG2, POLH, POLI, POLK, POLL, POLN, PRIM1, PRIM2, RBBP4, RBBP6, RBBP7, RBMS1, RECQL5, REV3L, RFC1, RFC2, RFC3, RFC4, RFC5, RMI1, RMI2, RPA1, RPA2, RPA3, SAMHD1, SDE2, SSBP1, SSRP1, STRA8, SUPT16H, TWNK, WRNIP1

Category: DNA replication